RTKs mediate DDR through canonical AKT and RAS pathways
Regulation of therapeutic resistance in cancers by receptor tyrosine kinases. Mei-Kuang Chen, et al. Am J Cancer Res. 2016;6(4):827-842. PMC4859887, F2

RTKs mediate DDR through canonical AKT and RAS pathways. In general, RTKs can activate both AKT and RAS pathways. Crosstalk between these two pathways can occur through AKT-RAF and ERK-GAB interactions. The downstream effects of the AKT pathway include inhibition of apoptosis through BAD and p27, inhibition of cell cycle progression through Chk1, downregulation of DNA damage repair through BRCA1, and indirect upregulation of DNA damage repair through ATM, ATR and DNAPK. Meanwhile, RAS itself can activate cell cycle arrest through ATR and Chk1 while promote DNA damage repair through expression of DNA ligase III, PARP1 and XRCC1. Also, the downstream of RAS pathway can activate ATM to promote DDR.

Automatic matches of the figure's words to Homo sapiens gene names (unchecked): ATR, PARP1, BAD, XRCC1, ATM, TOPBP1, BRCA1
